Relations of Homo sapiens PFN1P9 in Comparative Toxicogenomics Database, through Pathway Commons

PFN1P9 is affected by DDT [PMID 25014179].